Gnb1l (MGI:MGI:1338057)
Organism: Mus musculus
Type: Gene Ontology causal activity model

Annotated activities:
- Gnb1l has no recorded molecular function [no data found: GO_REF:0000015]
- Gnb1l acts causally upstream of or within social behavior [mutant phenotype: PMID 16684884]
Other statements:
- Gnb1l (located in cytoplasm) [direct assay: PMID 18775783]